adhP
Escherichia coli K-12 MG1655, RegulonDB 14.5

Location: 1552828-1553838, reverse strand
Promoter sequences: the transcription start is the capital letter

Genes in order:
1. adhP (b1478): ethanol dehydrogenase / alcohol dehydrogenase

Transcription units:
- adhP; activated by ppGpp. Weak evidence, PMID 28347827.
